Regulon: LexA regulon
Organism: Vibrio angustum S14
Source: RegPrecise 3
Regulator type: Transcription factor
Regulation mode: repressor
Size: 17 genes in 13 operons
Method: comparative genomics reconstruction; positions are relative to the first gene's start codon
Biological process: SOS response
Effector: DNA damage
Regulator family: LexA
Regulator locus tag: VAS14_21837
Regulog: LexA - Vibrionales

Regulated operons:
Operon topB
  Site: AACTGGTTTTATATCCAGTA at -86 (score 5.6)
  topB (VAS14_05738): DNA topoisomerase III (EC 5.99.1.2)
Operon rmuC
  Site: AGCTGGACATTTATCCAGTA at -73 (score 5.3)
  rmuC (VAS14_22754): DNA recombination protein RmuC
Operon recN
  Sites: TACTGGTTATGGATACAGTA at -64 (score 5.2); TACTGTATGTAAAAACAGGT at -42 (score 5.5)
  recN (VAS14_07144): DNA repair protein RecN
Operon mutH
  Site: GCCTGTCTATTTAAACAGTT at -165 (score 5)
  mutH (VAS14_07584): DNA mismatch repair endonuclease MutH
Operon xerD-dsbC-recJ
  Site: TACTGTGTTTTTATCCATGT at -55 (score 4.5)
  xerD (VAS14_07634): Site-specific recombinase XerD
  dsbC (VAS14_07629): Thiol:disulfide interchange protein
  recJ (VAS14_07624): Single-stranded-DNA-specific exonuclease RecJ (EC 3.1.-.-)
Operon umuD-umuC
  Site: AACTGTATAAATGTACAGTT at -10 (score 5.9)
  umuD (VAS14_12359): DNA polymerase V, subunit UmuD
  umuC (VAS14_12354): DNA polymerase V, subunit UmuC
Operon dinB
  Site: AGCTGTATGTATAAACAGTA at -30 (score 5.7)
  dinB (VAS14_16776): DNA polymerase IV (EC 2.7.7.7)
Operon recA
  Site: CACTGTATGAATAGACAGTA at -78 (score 5.7)
  recA (VAS14_20496): Recombinase A
Operon lexA
  Sites: CACTGGATATACTCACAGTG at -45 (score 5.1); AACTGTATAAAAAGACAGGT at -25 (score 5.6)
  lexA (VAS14_21837): SOS-response repressor and protease LexA (EC 3.4.21.88)
Operon ruvA-ruvB
  Site: AACTGGATGTCTATCCAGTT at -66 (score 5.4)
  ruvA (VAS14_18066): Holliday junction DNA helicase RuvA
  ruvB (VAS14_18071): Holliday junction DNA helicase RuvB
Operon uvrA
  Site: TACTGTGTTTTTACTCAGTA at -87 (score 5)
  uvrA (VAS14_19446): Excinuclease ABC subunit A
Operon uvrD
  Site: CATTGTATAAATAACCAGTA at -27 (score 5.4)
  uvrD (VAS14_22899): ATP-dependent DNA helicase II
Operon yebG
  Site: TACTGTATAAACAGCCAGTA at -44 (score 6)
  yebG (VAS14_20761): SOS regulon DNA damage-inducible protein
